Progesterone (cpd00325) in ModelSEED biochemistry

formula C21H30O2, charge 0, mass 314.0; SMILES CC(=O)[C@H]1CC[C@H]2[C@@H]3CC=C4CC(=O)CC[C@]4(C)[C@H]3CC[C@]12C; InChIKey MNRHZPCIEGLWGK-LEKSSAKUSA-N

Synonyms: (S)-4-Pregnene-3,20-dione; (S)-Pregn-4-en-3,20-dione; (S)-Progesterone; 17alpha-progesterone; 4-Pregnene-3,20-dione; Agolutin; Akrolutin; Crinone

KEGG C00410; MetaCyc PROGESTERONE; ChEBI 17026; BiGG prgstrn

Formed in:
- NADP + 5alpha-Pregnane-3,20-dione <=> NADPH + H+ + Progesterone (rxn01583, EC 1.3.1.22, 1.3.1.30)
- NAD + Pregnenolone <=> NADH + H+ + Progesterone (rxn01586, EC 1.1.1.145, 5.3.3.1)
- NADP + Pregnenolone <=> NADPH + H+ + Progesterone (rxn01587, EC 1.1.1.145, 5.3.3.1)
- 5beta-Pregnane-3,20-dione + A <=> Progesterone + AH2 (rxn06132, EC 1.3.99.6)
- pregn-5-ene-3,20-dione <=> Progesterone (rxn26983, EC 5.3.3.1)
- NAD + (S)-20-Hydroxypregn-4-en-3-one <=> NADH + H+ + Progesterone (rxn39328)
- NADP + (S)-20-Hydroxypregn-4-en-3-one <=> NADPH + H+ + Progesterone (rxn39329)
- NAD + (20R)-20-hydroxypregn-4-en-3-one <=> NADH + H+ + Progesterone (rxn52200)
- (S)-20-Hydroxypregn-4-en-3-one + NAD-P-OR-NOP <=> H+ + Progesterone + NADH-P-OR-NOP (rxn59905)
Consumed in:
- NADH + H+ + Progesterone <=> NAD + 20alpha-Hydroxyprogesterone (rxn01582, EC 1.1.1.149)
- NADPH + H+ + Progesterone <=> NADP + 20alpha-Hydroxyprogesterone (rxn01584, EC 1.1.1.149)
- NADPH + O2 + H+ + Progesterone => H2O + NADP + Testosterone acetate (rxn01585, EC 1.14.13.54)
- NADPH + H+ + Progesterone <=> NADP + 5beta-Pregnane-3,20-dione (rxn01588, EC 1.3.1.-, 1.3.1.3)
- O2 + Progesterone + AH2 <=> H2O + 17alpha-Hydroxyprogesterone + A (rxn06128, EC 1.14.99.9)
- O2 + Progesterone + AH2 <=> H2O + Testosterone acetate + A (rxn06129, EC 1.14.99.4)
- O2 + Progesterone + AH2 <=> H2O + DOC + A (rxn06130, EC 1.14.99.10)
- O2 + Progesterone + AH2 <=> H2O + 11alpha-Hydroxyprogesterone + A (rxn06131, EC 1.14.99.14)
- O2 + 2 H+ + Progesterone + Reducedferredoxin <=> H2O + 11beta-Hydroxyprogesterone + Oxidizedferredoxin (rxn06133, EC 1.14.15.4)
- O2 + 2 H+ + Progesterone + Reducedferredoxin <=> H2O + Oxidizedferredoxin + 15beta-Hydroxyprogesterone (rxn16430, EC 1.14.15.8)
- O2 + Progesterone + Donor-H2 <=> H2O + 11alpha-Hydroxyprogesterone + Acceptor (rxn20614, EC 1.14.99.14)
- O2 + Progesterone + Donor-H2 <=> H2O + Testosterone acetate + Acceptor (rxn20615, EC 1.14.99.4)
- O2 + Progesterone + FERREDOXIN-MONOMER <=> H2O + 15beta-Hydroxyprogesterone + OX-FERREDOXIN (rxn21568, EC 1.14.15.8)
- NADPH + O2 + H+ + Progesterone => H2O + NADP + 17alpha-Hydroxyprogesterone (rxn26984, EC 1.14.99.9)
- NADPH + O2 + H+ + Progesterone => H2O + NADP + DOC (rxn26987, EC 1.14.99.10)
- O2 + Progesterone + Reduced flavin <=> H2O + Flavin (rxn42014)
- O2 + 2 H+ + Progesterone + 2 Reduced-adrenal-ferredoxins <=> H2O + DOC + 2 Oxidized-adrenal-ferredoxins (rxn47000)
- O2 + 2 H+ + Progesterone + 2 Reduced-2Fe-2S-Ferredoxins <=> H2O + 15beta-Hydroxyprogesterone + 2 Oxidized-2Fe-2S-Ferredoxins (rxn47296, EC 1.14.15.8)
- O2 + 2 H+ + Progesterone + Donor-H2 <=> H2O + Testosterone acetate + Sulfur-Acceptors (rxn48724)
- O2 + 2 H+ + Progesterone + Donor-H2 <=> H2O + Sulfur-Acceptors + 11alpha-hydroxyprogesterone (rxn49193)
- O2 + 2 H+ + Progesterone + reduced 2[4Fe-4S]-[ferredoxin] <=> H2O + 15beta-Hydroxyprogesterone + oxidized 2[4Fe-4S]-[ferredoxin] (rxn49786)
- NADPH + H+ + Progesterone <=> NADP + 3beta-hydroxypregn-4-ene-20-one (rxn52233)
- O2 + Progesterone + reduced [NADPH--hemoprotein reductase] <=> H2O + H+ + 17alpha-Hydroxyprogesterone + oxidized [NADPH--hemoprotein reductase] (rxn52254)
- O2 + Progesterone + reduced [NADPH--hemoprotein reductase] <=> H2O + H+ + 6beta-hydroxyprogesterone + oxidized [NADPH--hemoprotein reductase] (rxn52430)
- O2 + Progesterone + reduced [NADPH--hemoprotein reductase] <=> H2O + H+ + 16alpha-Hydroxyprogesterone + oxidized [NADPH--hemoprotein reductase] (rxn52432)
- O2 + Progesterone + reduced [NADPH--hemoprotein reductase] <=> H2O + H+ + DOC + oxidized [NADPH--hemoprotein reductase] (rxn52933)
- O2 + Progesterone + Reduced flavin <=> H2O + H+ + DOC + Flavin (rxn57649)